A biochemical reaction

## Equation
ATP + (R)-Lipoate + Lipoyl-carrier protein E2 <=> Enzyme N6-(lipoyl)lysine + AMP + Diphosphate

## Compounds
- ATP (C00002, C10H16N5O13P3)
- Diphosphate (C00013, H4P2O7)
- AMP (C00020, C10H14N5O7P)
- Enzyme N6-(lipoyl)lysine (C15972, C8H14NOS2R)
- (R)-Lipoate (C16241, C8H14O2S2)
- Lipoyl-carrier protein E2 (C22158, NH2R)

## Pathways
- Lipoic acid metabolism (map00785)

This reaction is [lipoyl-carrier protein E2]-L-lysine:(R)-lipoate ligase (AMP-forming).
KEGG reaction R12449

## Enzymes
- lipoate---protein ligase (EC 6.3.1.20)

## Orthologs
- lipoate---protein ligase (lplA, lplJ, K03800): E. coli lplA
